Pathogenesis of Enterotoxigenic Escherichia coli (ETEC) and mechanism of action of the STb toxin
Impact of the Escherichia coli Heat-Stable Enterotoxin b (STb) on Gut Health and Function. Shahnawaz Butt, et al. Toxins (Basel). 2020 Dec;12(12):760. PMC7761119, Figure 2

Pathogenesis of Enterotoxigenic Escherichia coli (ETEC) and mechanism of action of the STb toxin. ETEC adherence and signaling pathway of the STb toxin leading to water and electrolyte secretion. CF: colonization factor; Gαi3: pertussis toxin-sensitive GTP-binding regulatory protein; CAMKII: calmodulin-dependent protein kinase II; CaCC: calcium-activated chloride channel; PKC: Protein kinase C; CFTR: cystic fibrosis transmembrane conductance regulator; NHE3: Na+/H+-exchanger 3; PGE2: prostaglandin E2; 5-HT: 5-hydroxytryptamine.
